Pathway figure: Predicted metabolic fluxes of intermediate metabolites related to intermediate carbon and nitrogen metabolic pathways under nitrogen-replete and -stressed conditions
Paper: Remodeling of intermediate metabolism in the diatom Phaeodactylum tricornutum under nitrogen stress. Orly Levitan, et al. Proc Natl Acad Sci U S A. 2015 Jan 13;112(2):412-417. PMC4299248, Fig. 4

Caption: Predicted metabolic fluxes of intermediate metabolites related to intermediate carbon and nitrogen metabolic pathways under nitrogen-replete and -stressed conditions. The flux line width represents the relative volume of the flux as calculated by the model. (A) Fluxes that represent recycling of internal nitrogen recycling. Dark gray, glutamate dehydrogenase- and aspartate aminotransferase-related fluxes; light gray, GS/GOGAT pathway; black, nitrogen uptake and assimilation related fluxes. (B) Fluxes that are mainly related to the TCA and the urea cycles. Fluxes are color-coded according to their pathway: black, nitrogen uptake and assimilation and shunting carbon toward FA metabolism; blue, urea cycle; green, pyruvate-related; red, TCA cycle. acCoA, acetyl-CoA; arg, arginine; arg-suc, argininosuccinate; asp, aspartate; carbam-P, carbamoyl-phosphate; citrul, citrulline; GDH, glutamate dehydrogenase; gln, glutamine; glu, glutamate; GS, glutamine synthetase; maCoA, malonyl CoA; NH4+, ammonium; NO2−, nitrite; NO3−, nitrate; oxa, oxaloacetate; 2-oxoglut, 2-oxoglutarate; PEP, phosphoenolpyruvate; pyr, pyruvate; suc-CoA, succinyl CoA.
